Ferrosoferric Oxide
Homo sapiens, Comparative Toxicogenomics Database, MeSH D052203

Ferrosoferric Oxide results in increased secretion of protein:
- CXCL8, IL1B, IL6 (PMID 24885771)

Interactions in context:
- [Ferrosoferric Oxide binds to titanium dioxide] which results in increased expression of BAX protein (PMID 30098274)
- [Ferrosoferric Oxide binds to titanium dioxide] which results in decreased expression of BCL2 protein (PMID 30098274)
- [Ferrosoferric Oxide binds to titanium dioxide] which results in increased cleavage of CASP3 protein (PMID 30098274)
- [Methotrexate co-treated with [Ferrosoferric Oxide binds to polylactide-polyethylene glycol-polylactide]] results in increased expression of CASP3 mRNA (PMID 24935781)
- [Methotrexate co-treated with [Ferrosoferric Oxide binds to polylactide-polyethylene glycol-polylactide]] results in increased expression of CASP3 protein modified form (PMID 24935781)
- [Ferrosoferric Oxide binds to titanium dioxide] which results in increased cleavage of CASP9 protein (PMID 30098274)
- [Ferrosoferric Oxide binds to titanium dioxide] which results in decreased expression of FADD protein (PMID 30098274)
- [Ferrosoferric Oxide binds to titanium dioxide] which results in increased expression of FAS protein (PMID 30098274)
- [Ferrosoferric Oxide binds to titanium dioxide] which results in increased expression of FOS protein (PMID 30098274)
- [Ferrosoferric Oxide binds to titanium dioxide] which results in decreased expression of HMOX1 protein (PMID 30098274)
- [Ferrosoferric Oxide binds to titanium dioxide] which results in increased expression of JUN protein (PMID 30098274)
- [Ferrosoferric Oxide binds to titanium dioxide] which results in increased phosphorylation of MAPK1 protein (PMID 30098274)
- [Ferrosoferric Oxide binds to titanium dioxide] which results in increased phosphorylation of MAPK3 protein (PMID 30098274)
- [Ferrosoferric Oxide binds to titanium dioxide] which results in increased phosphorylation of MAPK8 protein (PMID 30098274)
- [Ferrosoferric Oxide binds to titanium dioxide] which results in increased phosphorylation of MAPK9 protein (PMID 30098274)
- [Ferrosoferric Oxide binds to titanium dioxide] which results in increased expression of NQO1 protein (PMID 30098274)
- [Ferrosoferric Oxide binds to titanium dioxide] which results in decreased expression of PARP1 protein (PMID 30098274)
- [Ferrosoferric Oxide binds to titanium dioxide] which results in increased expression of PTGS2 protein (PMID 30098274)
- [Ferrosoferric Oxide binds to titanium dioxide] which results in increased expression of RRAS protein (PMID 30098274)
- [Ferrosoferric Oxide binds to titanium dioxide] which results in increased expression of TP53 protein (PMID 30098274)

Effects on cell and tissue processes:
- [Ferrosoferric Oxide binds to titanium dioxide] which results in increased activation of protein kinase B activity, in Hepatocytes, Cell Line, Tumor (PMID 30098274)
- [Ferrosoferric Oxide binds to titanium dioxide] which affects ATP metabolic process, in Hepatocytes, Cell Line, Tumor (PMID 30098274)
- [[Ferrosoferric Oxide binds to titanium dioxide] which affects ATP metabolic process] which results in decreased abundance of Adenosine Triphosphate, in Hepatocytes, Cell Line, Tumor (PMID 30098274)
- [Methotrexate co-treated with [Ferrosoferric Oxide binds to polylactide-polyethylene glycol-polylactide]] results in increased negative regulation of mitotic cell cycle, in Bone and Bones, Cell Line, Tumor (PMID 24935781)
- [Ferrosoferric Oxide binds to titanium dioxide] which results in increased positive regulation of apoptotic process, in Hepatocytes, Cell Line, Tumor (PMID 30098274)
- [Methotrexate co-treated with [Ferrosoferric Oxide binds to polylactide-polyethylene glycol-polylactide]] results in increased positive regulation of apoptotic process, in Bone and Bones, Cell Line, Tumor (PMID 24935781)
- [Ferrosoferric Oxide binds to titanium dioxide] which results in increased positive regulation of I-kappaB kinase/NF-kappaB signaling, in Hepatocytes, Cell Line, Tumor (PMID 30098274)
- [Ferrosoferric Oxide binds to titanium dioxide] which results in decreased positive regulation of mitochondrial membrane potential, in Hepatocytes, Cell Line, Tumor (PMID 30098274)
- [Ferrosoferric Oxide binds to titanium dioxide] which results in increased positive regulation of p38MAPK cascade, in Hepatocytes, Cell Line, Tumor (PMID 30098274)
- [Ferrosoferric Oxide binds to titanium dioxide] which results in increased positive regulation of reactive oxygen species biosynthetic process, in Hepatocytes, Cell Line, Tumor (PMID 30098274)
- [Ferrosoferric Oxide binds to titanium dioxide] which results in increased positive regulation of release of cytochrome c from mitochondria, in Hepatocytes, Cell Line, Tumor (PMID 30098274)
